Candidate Homo sapiens genes, from OCR of the figure and alias matching: MTOR, EIF4E, RHEB, PDK1, PTEN

Caption: Schematic representation of the PI3K/Akt/mTOR pathway and its related inhibitors in solid tumors. The activation of the PI3K/Akt/mTOR pathway is associated with cell proliferation, autophagy, apoptosis, angiogenesis, EMT, and chemoresistance in solid tumors. GF, growth factor; EMT, epithelial-to-mesenchymal transition; RTK, tyrosine kinase receptor.
Paper: PI3K/Akt/mTOR Pathway and Its Role in Cancer Therapeutics: Are We Making Headway?. Yan Peng, et al. Front Oncol. 2022;12:819128. PMC8987494, F3
Pathway figure: PI3K/Akt/mTOR Pathway and Its Role in Cancer Therapeutics: Are We Making Headway?
